Pathway figure: Tentative anthocyanin biosynthetic pathway for S
Paper: Transcriptome and Biochemical Analysis of a Flower Color Polymorphism in Silene littorea (Caryophyllaceae). Inés Casimiro-Soriguer, et al. Front Plant Sci. 2016;7:204. PMC4770042, Figure 4
Possible Homo sapiens genes, matched automatically to the figure's text: MYB, LYST

Caption: Tentative anthocyanin biosynthetic pathway for S. littorea. The pathway is primarily linear with three side branches that produce the anthocyanin pigment cyanidin. Flavonoids detected by HPLC are indicated with asterisks. Enzymes not included in this study are indicated in gray. Enzyme abbreviations are indicated next to arrows: PAL, phenylalanil ammonia-lyase; C4H, cinnamate 4-hydroxylase; 4CL, coumarate CoA ligase; CHS: chalcone synthase; CHI, chalcone isomerase; F3′H, flavonoid 3′hydroxylase; FNS, flavone synthase; F3H, flavanone-3-hydroxylase; FLS, flavonol synthase; DFR, dihydroflavonol 4-reductase; ANS, anthocyanidin synthase; UF3GT, flavonoid-3-O-glucosyltransferase; AT, acyltransferase. The three gene regulatory complex consists of a basic Helix Loop Helix protein (bHLH), WD Repeats (WD40) and R2R3-MYB domains (MYB) in most angiosperms.
